# IL10RB
Type: protein
Organism: Homo sapiens
Identifier: Q08334
Protein name: Interleukin-10 receptor subunit beta

Curated causal relations that act on it:
- IFNL1 (Interferon lambda-1) up-regulates IL10RB by binding.
  Evidence (PMID 12469119; Homo sapiens): Il-28 and il-29 interacted with a heterodimeric class ii cytokine receptor that consisted of il-10 receptor beta (il-10rbeta) and an orphan class ii receptor chain, designated il-28ralpha.
- IFNL2 (Interferon lambda-2) up-regulates IL10RB by binding.
  Evidence (PMID 12469119; Homo sapiens): Il-28 and il-29 interacted with a heterodimeric class ii cytokine receptor that consisted of il-10 receptor beta (il-10rbeta) and an orphan class ii receptor chain, designated il-28ralpha.
- IFNL3 (Interferon lambda-3) up-regulates IL10RB by binding.
  Evidence (PMID 12469119; Homo sapiens): Il-28 and il-29 interacted with a heterodimeric class ii cytokine receptor that consisted of il-10 receptor beta (il-10rbeta) and an orphan class ii receptor chain, designated il-28ralpha.
- IL10 (Interleukin-10) up-regulates IL10RB by binding.
  Evidence (PMID 11035029; Homo sapiens, kidney): The il-10r2 chain is ubiquitously expressed, whereas the il-10 activity is restricted mainly to cells of hematopoietic origin (35, 36). This raised the question of why the second chain of the il-10 receptor complex is widely expressed when its function was required only in limited cellular subsets. One hypothesis is that the il-10r2 chain is shared by receptors for ligands other than il-10
  Evidence (PMID 10347215; Homo sapiens, macrophage, B-lymphocyte): Functionally active il-10 receptors are composed of two distinct subunits. The il-10 receptor ? Chain is a 110-kda polypeptide that plays the dominant role in mediating high affinity ligand binding and signal transduction. The il-10 receptor ? Subunit (also known as crf2_4) is predicted to be a 40-kda polypeptide that is largely required only for signaling.
- IL22 (Interleukin-22) up-regulates IL10RB by binding.
  Evidence (PMID 17208301; Homo sapiens): See table 2
- IL26 (Interleukin-26) up-regulates IL10RB by binding.
  Evidence (PMID 17208301; Homo sapiens): See table 2